Pathway figure: Ubiquitylomes Analysis of the Whole blood in Postmenopausal Osteoporosis Patients and healthy Postmenopausal Women
Paper: Ubiquitylomes Analysis of the Whole blood in Postmenopausal Osteoporosis Patients and healthy Postmenopausal Women. Yi‐ran Yang, et al. Orthop Surg. 2019 Dec;11(6):1187-1200. PMC6904657, F4

Caption: KEGG pathway of quantified proteins with downregulation ubiquitinated sites: (A) coagulation and complement cascades; (B) nitrogen metabolism (C) hippo signaling pathway (D) and the PPAR signaling pathway (green indicates the level of the protein is downregulated).
